A KEGG ortholog group

Diseases
- Prader-Willi syndrome (H00478)

Functional classification
- KEGG Orthology (KO) > Brite Hierarchies > Protein families: genetic information processing > Messenger RNA biogenesis
- Messenger RNA biogenesis > Eukaryotic type > mRNA surveillance and transport factors > Transport factors > Nuclear pore complex

The ortholog described above: nuclear pore-associated protein 1
KEGG ortholog K26564
Symbol: NPAP1

Genes in model organisms
- Homo sapiens (human): NPAP1

Cross-references
- GO: 0017056
- TC: 1.I.1.1.3

References
- Neumann LC et al. The imprinted NPAP1/C15orf2 gene in the Prader-Willi syndrome region encodes a nuclear pore complex associated protein. Hum Mol Genet 21:4038-48 (2012) doi:10.1093/hmg/dds228
